Regulon: FadP regulon
Species: Methylibium petroleiphilum PM1
Database: RegPrecise 3
Biological process: Fatty acid degradation
Regulator family: TetR
Regulator locus tag: Mpe_A0420
Regulog: FadP - Comamonadaceae
Regulator type: Transcription factor
Size: 15 genes in 4 operons
Method: comparative genomics reconstruction; positions are relative to the first gene's start codon

Regulated operons:
- etfB-etfA-acdH2-Mpe_A1299. Site: CCGAACGATCGTGCTT at -98 (score 5.1). Genes: etfB (Mpe_A1296): Electron transfer flavoprotein, beta subunit; etfA (Mpe_A1297): Electron transfer flavoprotein, alpha subunit; acdH2 (Mpe_A1298): Acyl-CoA dehydrogenase (EC 1.3.99.3); Mpe_A1299: Dioxygenases related to 2-nitropropane dioxygenase.
- etfD. Site: TAGAACGACCGTTCGT at -87 (score 5.7). Genes: etfD (Mpe_A1443): Electron transfer flavoprotein-ubiquinone oxidoreductase (EC 1.5.5.1).
- fadP-acdH-Mpe_A0418-acdB-acdA-Mpe_A0415-echH. Site: TAGAACGATCGTTCGA at -34 (score 5.8). Genes: fadP (Mpe_A0420): Predicted transcriptional regulator for fatty acid degradation FadP, TetR family; acdH (Mpe_A0419): Acyl-CoA dehydrogenase (EC 1.3.99.3); Mpe_A0418: hypothetical protein; acdB (Mpe_A0417): Enoyl-CoA hydratase (EC 4.2.1.17) / 3,2-trans-enoyl-CoA isomerase (EC 5.3.3.8) / 3-hydroxyacyl-CoA dehydrogenase (EC 1.1.1.35); acdA (Mpe_A0416): 3-ketoacyl-CoA thiolase (EC 2.3.1.16) @ Acetyl-CoA acetyltransferase (EC 2.3.1.9); Mpe_A0415: hypothetical protein; echH (Mpe_A0414): Enoyl-CoA hydratase (EC 4.2.1.17).
- fadB-fadA-acdH3. Site: TCGAACGATCGTTCTA at -47 (score 5.7). Genes: fadB (Mpe_A1775): Enoyl-CoA hydratase (EC 4.2.1.17) / Delta(3)-cis-delta(2)-trans-enoyl-CoA isomerase (EC 5.3.3.8) / 3-hydroxyacyl-CoA dehydrogenase (EC 1.1.1.35) / 3-hydroxybutyryl-CoA epimerase (EC 5.1.2.3); fadA (Mpe_A1776): 3-ketoacyl-CoA thiolase (EC 2.3.1.16); acdH3 (Mpe_A1777): Acyl-CoA dehydrogenase (EC 1.3.99.3).
